Data on one enzyme class from the literature (BRENDA) (part 4 of 15)
Reaction: ATP + D-fructose 6-phosphate = ADP + D-fructose 1,6-bisphosphate

Substrates and products (continued):
- UTP + D-fructose 6-phosphate -> UDP + D-fructose 1,6-bisphosphate (40% of activity with ATP); Amycolatopsis methanolica [Alves 2001]
- UTP + D-fructose 6-phosphate -> UDP + D-fructose 1,6-bisphosphate (as effective as ATP); Musa acuminata [Surendranathan 1990]
- UTP + D-fructose 6-phosphate -> UDP + D-fructose 1,6-bisphosphate (less effective than ATP, ITP, GTP, better than CTP); Escherichia coli [Kotlarz 1982]
- UTP + D-fructose 6-phosphate -> UDP + D-fructose 1,6-bisphosphate (phosphorylation at 16% the rate of ATP); Oceanimonas doudoroffii, Oceanimonas doudoroffii M1 [Baumann 1975]
- UTP + D-fructose 6-phosphate -> UDP + D-fructose 1,6-bisphosphate (purine NTPs preferred); Brassica oleracea var. gemmifera [Bloxham 1973]

Cofactors:
- ATP; Oryctolagus cuniculus, Mus musculus, Sparus aurata, Aspergillus niger, Bos taurus, Salmonella enterica subsp. enterica serovar Typhimurium [Marinho-Carvalho 2009, Nakamura 2010, Mediavilla 2008, Capuder 2009, Russell 2009, Paterson 2009, Garcia 2009]

Metals and ions:
- Cu2+, Zn2+ and Cd2+ do not significantly support the enzymatic activity; Escherichia coli [Rivas-Pardo 2011]
- K-type allosteric enzyme; Saccharomyces cerevisiae [Stellwagen 1975]
- Na+ has little or no effect at 140 nM PFK-1; Bos taurus, Oryctolagus cuniculus [Russell 2009]
- no effect: Ni2+, Zn2+, Cu2+, Ca2+, and Fe2+; Sporolactobacillus inulinus [Zheng 2017]
- not activated by Li+; Bacillus sp. (in: Bacteria), Bacillus licheniformis [Marschke 1982]
- not activated by Na+ and Rb+; Saccharomyces cerevisiae [Stellwagen 1975]
- Ca2+ (calmodulin binding to the enzyme is stimulated by 0.01 mM Ca2+); Oryctolagus cuniculus [Marinho-Carvalho 2009]
- Ca2+ (contains Ca2+ ions); Geobacillus stearothermophilus [Mosser 2012]
- Co2+; Gallus gallus, Lactiplantibacillus plantarum, Mus musculus, Thermus thermophilus, Escherichia coli, Homo sapiens, Rattus norvegicus, Saccharomyces cerevisiae, Bos taurus, Oryctolagus cuniculus, Neurospora crassa, Ovis aries, Pisum sativum, Zea mays, Klebsiella aerogenes, Dictyostelium discoideum, Lacticaseibacillus casei, Clostridium pasteurianum, Daucus carota, Glutamicibacter nicotianae, Fasciola hepatica, Arthrobacter crystallopoietes, Brassica oleracea var. gemmifera, Aeropyrum pernix [Bloxham 1973, Gottschalk 1982, Hansen 2001]
- Co2+ (12% of activity with Mg+); Desulfurococcus amylolyticus [Hansen 2000]
- Co2+ (50% of activity with Mg2+-); Lactococcus lactis [Fordyce 1982]
- Co2+ (metal-ion dependent enzyme, highest activity (5.09 mM/min*mg) in presence of Co2+ followed by Mg2+ (3.28 mM/min*mg) at 90°C and pH 7.5); Thermococcus kodakarensis [Shakir 2020]
- Co2+ (no enzyme activity in the absence of divalent cations. Co2+ can replace Mg2+ with 35% of the maximal activity obtained in presence of Mg2+); Sporolactobacillus inulinus [Zheng 2017]
- Fe2+ (30% of activity with Mg2+); Thermotoga maritima [Hansen 2002]
- Fe2+ (34% of activity with Mg2+); Thermotoga maritima [Ding 2001]
- Fe2+ (activation, less effective than Mg2+); Clostridium pasteurianum [Gottschalk 1982]
- K+; Lactiplantibacillus plantarum, Mus musculus, Thermus thermophilus, Escherichia coli, Rattus norvegicus, Saccharomyces cerevisiae, Neurospora crassa, Pisum sativum, Zea mays, Klebsiella aerogenes, Dictyostelium discoideum, Lacticaseibacillus casei, Clostridium pasteurianum, Daucus carota, Glutamicibacter nicotianae, Fasciola hepatica, Arthrobacter crystallopoietes, Brassica oleracea var. gemmifera, Apis mellifera, Ascaris suum, Bacillus sp. (in: Bacteria), Bacillus licheniformis [Bloxham 1973, Kamemoto 1987, Wegener 1986, Harris 1982, Hofmann 1982, Marschke 1982]
- K+ (activation at low concentrations); Saccharomyces cerevisiae [Stellwagen 1975]
- K+ (activity can be enhanced by the addition of a monovalent cation (50 mM), Na+ (relative activity 133%), K+ (117%), and NH4+ (114%) in the presence of Mg2+); Sporolactobacillus inulinus [Zheng 2017]
- K+ (can replace NH4+); Clostridium pasteurianum, Escherichia coli [Uyeda 1975, Kemerer 1975]
- K+ (kinetics, Km-value: 11.1 mM); Ascaris suum [Hofer 1982]
- K+ (required for activity, inhibition at high concentrations is reversed by increased concentrations of ATP); Mus musculus, Clostridium pasteurianum, Oceanimonas doudoroffii [Ui 1982, Uyeda 1975, Baumann 1975]
- K+ (required for activity, maximal activity at 175 mM, 50% lower activity in the absence of K+); Thermotoga maritima [Ding 2001]
- K+ (slight activation at low concentrations); Lactococcus lactis [Fordyce 1982]
- KCl (optimal activity between 50 and 100 mM. 85% of maximal activity when the KCl concentration is 500 mM); Aeropyrum pernix [Ronimus 2001]
- Mg2+ (1-10 mM are required for maximal activity); Oceanimonas doudoroffii [Baumann 1975]
- Mg2+ (Km-values: 0.83-1.1 mM); Cyprinus carpio, Oncorhynchus mykiss, Anguilla anguilla [Nagashima 1989]
- Mg2+ (Km: 0.01 mM); Crassostrea virginica [Storey 1982]
- Mg2+ (Km: 0.5 mM); Monoraphidium minutum [Botha 1990]
- Mg2+ (MgATP is the active substrate); Gallus gallus, Lactiplantibacillus plantarum, Mus musculus, Thermus thermophilus, Escherichia coli, Homo sapiens, Rattus norvegicus, Saccharomyces cerevisiae, Bos taurus, Oryctolagus cuniculus, Neurospora crassa, Ovis aries, Pisum sativum, Zea mays, Klebsiella aerogenes, Dictyostelium discoideum, Lacticaseibacillus casei, Clostridium pasteurianum, Daucus carota, Glutamicibacter nicotianae, Fasciola hepatica, Arthrobacter crystallopoietes, Brassica oleracea var. gemmifera, Solanum lycopersicum, Musa acuminata, Spinacia oleracea, Apis mellifera, Rana temporaria, Trachemys scripta [Bloxham 1973, Isaac 1986, Surendranathan 1990, Hausler 1989a, Hausler 1989b, Wegener 1986, Hofmann 1982, Kotlarz 1982, Stellwagen 1975, Krause 1990, Brooks 1988]
- Mg2+ (MgNTP2- is the active substrate); Spinacia oleracea [Hausler 1989b]
- Mg2+ (can be partially replaced by Ni2+, Mn2+ and Co2+); Desulfurococcus amylolyticus [Hansen 2000]
- Mg2+ (maximal activity approx. above 2 mM); Vigna mungo [Ashihara 1984]
- Mg2+ (maximal activity at 2-5 mM); Lactococcus lactis [Fordyce 1982]
- Mg2+ (maximal activity at 5 mM, Km-value: 0.84 mM); Solanum lycopersicum [Isaac 1986]
- Mg2+ (metal-ion dependent enzyme, highest activity (5.09 mM/min*mg) in presence of Co2+ followed by Mg2+ (3.28 mM/min*mg) at 90°C and pH 7.5); Thermococcus kodakarensis [Shakir 2020]
- Mg2+ (most effective ion); Gallus gallus, Lactiplantibacillus plantarum, Mus musculus, Thermus thermophilus, Escherichia coli, Homo sapiens, Rattus norvegicus, Saccharomyces cerevisiae, Bos taurus, Oryctolagus cuniculus, Neurospora crassa, Ovis aries, Pisum sativum, Zea mays, Klebsiella aerogenes, Dictyostelium discoideum, Lacticaseibacillus casei, Clostridium pasteurianum, Daucus carota, Glutamicibacter nicotianae, Fasciola hepatica, Arthrobacter crystallopoietes, Brassica oleracea var. gemmifera [Bloxham 1973]
- Mg2+ (no enzyme activity can be detected in the absence of divalent cations. Mg2+ is the most efficient divalent tested to support the reaction. The enzyme is absolutely dependent on divalent cations, forming a complex with a phosphoryl donor); Sporolactobacillus inulinus [Zheng 2017]
- Mg2+ (required); Geobacillus stearothermophilus [Mosser 2012]
- Mg2+ (required for activity); Gallus gallus, Lactiplantibacillus plantarum, Mus musculus, Thermus thermophilus, Escherichia coli, Homo sapiens, Rattus norvegicus, Saccharomyces cerevisiae, Bos taurus, Oryctolagus cuniculus, Neurospora crassa, Ovis aries, Pisum sativum, Zea mays, Klebsiella aerogenes, Dictyostelium discoideum, Lacticaseibacillus casei, Clostridium pasteurianum, Daucus carota, Glutamicibacter nicotianae, Fasciola hepatica, Arthrobacter crystallopoietes, Brassica oleracea var. gemmifera, Triticum aestivum, Lymantria dispar, Jaculus orientalis, Cyprinus carpio, Oncorhynchus mykiss, Anguilla anguilla, Cucumis sativus, Camelus dromedarius, Trypanosoma cruzi, Auxenochlorella pyrenoidosa, Platichthys flesus, Xenopus laevis, Gadus morhua, Solanum lycopersicum, Vigna mungo, Solanum tuberosum, Solanum acaule, Solanum commersonii, Solanum megistacrolobum, Ricinus communis, Musa acuminata, Spinacia oleracea, Dunaliella marina, Monoraphidium minutum, Ascaris suum, Bombus atratus, Apis mellifera, Crassostrea virginica, Bacillus sp. (in: Bacteria), Bacillus licheniformis, Lactococcus lactis, Rana temporaria, Trachemys scripta, Geobacillus stearothermophilus, Streptococcus thermophilus, Lactobacillus acidophilus, Oceanimonas doudoroffii, Desulfurococcus amylolyticus, Thermotoga maritima, Amycolatopsis methanolica, Aeropyrum pernix [Bloxham 1973, Mahajan 1992, Valaitis 1992, El Hachimi 1992, Fukushima 1992, Nagashima 1989, Botha 1988, Cawood 1988a, Khoja 1987, Aguilar 1986, Ozawa 1985, Kelly 1985, Sand 1981, Tellam 1981, Leaver 1981, Isaac 1986, Isaac 1982, Ashihara 1984, Kruger 1988, Knowles 1990, Wong 1987, Surendranathan 1990, Cawood 1988b, Garland 1980, Hausler 1989a]
- Mg2+ (required for activity); further papers [Hausler 1989b, Kombrink 1982, Botha 1990, Hofer 1982, Kamemoto 1986, Kamemoto 1987, Leite 1988, Wegener 1986, Ui 1982, Storey 1982, Harris 1982, Hofmann 1982, Kotlarz 1982, Marschke 1982, Fordyce 1982, Gottschalk 1982, Stellwagen 1975, Krause 1990, Brooks 1988, Byrnes 1994, Uyeda 1975, Kemerer 1975, Deville-Bonne 1990, Zheng 1992, Shirakihara 1988]
- Mg2+ (required for activity); further papers [Simon 1981, Baumann 1975, Hansen 2000, Ding 2001, Alves 2001, Hansen 2001, Hansen 2002, Martinez-Costa 2012]
- Mg2+ (required for activity, bound to ATP); Escherichia coli [Cabrera 2011]
- Mg2+ (required to obtain full activity of the enzyme); Escherichia coli [Rivas-Pardo 2011]
- Mg2+ (stimulates); Bacillus methanolicus [Le 2017]
- Mg2+ (substrate activator and enzyme protein modulator); Musa acuminata [Surendranathan 1990]
- Mg2+ (the optimal MgCl2 concentration for activity is 20-30 mM and the enzyme possesses 6, 36 and 74% activity compared to the maximal activity when the MgCl2 concentrations are 1.25, 2.5 and 5.0 mM, respectively); Aeropyrum pernix [Ronimus 2001]
- Mn2+; Thermotoga maritima [Hansen 2002]
- Mn2+ (24% of activity with Mg2+); Desulfurococcus amylolyticus [Hansen 2000]
- Mn2+ (60% of activity with Mg2+, above 3 mM); Musa acuminata [Surendranathan 1990]
- Mn2+ (75% of activity with Mg2+); Lactococcus lactis [Fordyce 1982]
- Mn2+ (9% of activity with Mg2+); Aeropyrum pernix [Hansen 2001]
- Mn2+ (90% of activity with Mg2+); Thermotoga maritima [Ding 2001]
- Mn2+ (activation); Gallus gallus, Lactiplantibacillus plantarum, Mus musculus, Thermus thermophilus, Escherichia coli, Homo sapiens, Rattus norvegicus, Saccharomyces cerevisiae, Bos taurus, Oryctolagus cuniculus, Neurospora crassa, Ovis aries, Pisum sativum, Zea mays, Klebsiella aerogenes, Dictyostelium discoideum, Lacticaseibacillus casei, Clostridium pasteurianum, Daucus carota, Glutamicibacter nicotianae, Fasciola hepatica, Arthrobacter crystallopoietes, Brassica oleracea var. gemmifera, Musa acuminata, Lactococcus lactis, Oceanimonas doudoroffii [Bloxham 1973, Surendranathan 1990, Kotlarz 1982, Fordyce 1982, Gottschalk 1982, Baumann 1975]
- Mn2+ (active substrate: MnATP2-, isoenzyme PFK2); Escherichia coli [Kotlarz 1982]
- Mn2+ (as effective as Mg2+); Escherichia coli, Oceanimonas doudoroffii [Kotlarz 1982, Baumann 1975]
- Mn2+ (dependent on divalent metal cations. Highest activity in the presence of Co2+ (100%) followed by Mg2+ (64%), Mn2+ (64%) and Ni2+ (34%)); Thermococcus kodakarensis [Shakir 2020]
- Mn2+ (no enzyme activity in the absence of divalent cations. Co2+ can replace Mg2+ with 79% of the maximal activity obtained in presence of Mg2+); Sporolactobacillus inulinus [Zheng 2017]
- Mn2+ (required to obtain full activity of the enzyme. The affinity for Mn2+ is 13fold higher compared to that of Mg2+); Escherichia coli [Rivas-Pardo 2011]
- Mn2+ (stimulates); Bacillus methanolicus [Le 2017]
- Na+ (activity can be enhanced by the addition of a monovalent cation (50 mM), Na+ (relative activity 133%), K+ (117%), and NH4+ (114%) in the presence of Mg2+. Activity is significantly increased with the increased concentration of NaCl up to 50 mM); Sporolactobacillus inulinus [Zheng 2017]
- NH4+ (activity can be enhanced by the addition of a monovalent cation (50 mM), Na+ (relative activity 133%), K+ (117%), and NH4+ (114%) in the presence of Mg2+); Sporolactobacillus inulinus [Zheng 2017]
- Ni2+ (15% of activity with Mg2+); Aeropyrum pernix [Hansen 2001]
- Ni2+ (65% of activity with Mg2+); Desulfurococcus amylolyticus [Hansen 2000]
- Ni2+ (activation, 12% of activity with); Lactococcus lactis [Fordyce 1982]
- Ni2+ (dependent on divalent metal cations. Highest activity in the presence of Co2+ (100%) followed by Mg2+ (64%), Mn2+ (64%) and Ni2+ (34%)); Thermococcus kodakarensis [Shakir 2020]
- Zn2+ (35% of activity with Mg2+); Lactococcus lactis [Fordyce 1982]
- Zn2+ (46% of activity with Mg2+); Aeropyrum pernix [Hansen 2001]
- Zn2+ (70% of activity with Mg2+); Thermotoga maritima [Hansen 2002]
- Zn2+ (activation); Lactococcus lactis, Clostridium pasteurianum [Fordyce 1982, Gottschalk 1982]

Activators (+):
- D-glucose 1,6-bisphosphate and phosphoenolpyruvate have no effect on activity; Teladorsagia circumcincta [Walker 2012]
- K-type allosteric enzyme; Saccharomyces cerevisiae [Stellwagen 1975]
- addition of oestradiol increases enzyme activity in intact cells; Homo sapiens [Xie 2003]
- allosteric enzyme; Mus musculus, Saccharomyces cerevisiae [Ui 1982, Stellwagen 1975]
- ascites tumor PFK is not activated by fructose-1,6-bisphosphate; Mus musculus [Sanchez-Martinez 1997]
- effector studies at near-physiological conditions; Ascaris suum [Hofer 1982]
- not activated by 2-oxoglutarate; Aspergillus niger [Habison 1983]
- not activated by D-fructose 2,6-bisphosphate; Dictyostelium discoideum [Martinez-Costa 2012]
- not activated by fructose 2,6-bisphosphate; Vigna mungo [Ashihara 1984]
- not influenced by potassium acetate; Oryctolagus cuniculus [Russell 2010]
- (NH4)2SO4 (activates); Austromegabalanus psittacus [Simpfendoerfer 2006]
- ADP; Rattus norvegicus, Saccharomyces cerevisiae, Clostridium pasteurianum, Fasciola hepatica, Thermotoga maritima, Oryctolagus cuniculus, Homo sapiens, Escherichia coli [Bloxham 1973, Hansen 2002, Marinho-Carvalho 2009, Brueser 2012a, Cabrera 2011, Brueser 2012b]
- ADP (1.8 mM, half-maximal activation at fructose 6-phosphate concentrations below 0.5 mM); Trypanosoma brucei [Cronin 1985]
- ADP (activates); Sparus aurata, Methanococcus maripaludis [Mediavilla 2007, Yu 1994]
- ADP (activates at low concentrations, but slightly inhibits at higher concentrations); Canis lupus familiaris [Kanai 2019a]
- ADP (activation); Lymantria dispar, Camelus dromedarius, Spinacia oleracea, Fasciola hepatica, Saccharomyces cerevisiae, Lactococcus lactis, Aspergillus niger, Clostridium pasteurianum, Oceanimonas doudoroffii [Valaitis 1992, Khoja 1987, Hausler 1989b, Kamemoto 1986, Hofmann 1982, Fordyce 1982, Habison 1983, Uyeda 1975, Baumann 1975]
- ADP (allosterically activated by both GDP and ADP); Sporolactobacillus inulinus [Zheng 2017]
- ADP (at high fructose 6-phosphate concentration, inhibits at low fructose 6-phosphate concentration); Aspergillus niger [Habison 1983]
- ADP (positive effector); Clostridium pasteurianum, Oceanimonas doudoroffii [Uyeda 1975, Baumann 1975]
- ADP (slight); Saccharomyces cerevisiae [Hofmann 1982]
- Aldolase (about 120% activity in the presence of 0.005 mM aldolase); Oryctolagus cuniculus [Russell 2010]
- AMP; Rattus norvegicus, Saccharomyces cerevisiae, Bos taurus, Fasciola hepatica, Komagataella pastoris, Homo sapiens, Oryctolagus cuniculus [Bloxham 1973, Kirchberger 2002, Brueser 2012a, Brueser 2012b]
- AMP (0.5 mM, 10fold activation of reaction with D-fructose 1,6-bisphosphate and ADP); Leishmania infantum [Fernandes 2019]
- AMP (0.5 mM, 2fold activation of reaction with D-fructose 1,6-bisphosphate and ADP); Trypanosoma cruzi, Trypanosoma brucei brucei [Fernandes 2019]
- AMP (0.64 mM, half-maximal activation at fructose 6-phosphate concentrations below 0.5 mM); Trypanosoma brucei [Cronin 1985]
- AMP (2-5 mM, maximal activation at 3 mM ATP); Kluyveromyces lactis [Bar 1997]
- AMP (activates); Sparus aurata, Sus scrofa, Methanococcus maripaludis [Mediavilla 2007, Kamp 2007, Yu 1994]
- AMP (activates 85000 Da native enzyme form and the 49000 Da shorter fragment); Aspergillus niger [Mlakar 2006]
- AMP (activating effector); Canis lupus familiaris [Kanai 2019a]
- AMP (activation); Lymantria dispar, Bos taurus, Camelus dromedarius, Fasciola hepatica, Bombus atratus, Crassostrea virginica, Saccharomyces cerevisiae, Oncorhynchus mykiss, Calliphoridae, Apis mellifera, Locusta migratoria [Valaitis 1992, Fukushima 1992, Khoja 1987, Kamemoto 1987, Leite 1988, Storey 1982, Stellwagen 1975, Su 1992, Beinhauer 1987]
- AMP (activation at low fructose 6-phosphate concentrations, inhibition at high fructose 6-phosphate concentrations); Aspergillus niger [Habison 1983]
- AMP (activation follows a saturation function, Km: 0.56 mM); Schizosaccharomyces pombe [Reuter 2000]
- AMP (at near-physiological substrate concentrations, PFK activity requires activators of which the combination of AMP and fructose 2,6-bisphosphate is most efficient as a result of synergistic effects); Sus scrofa [Kamp 2007]
- AMP (concomitant with NH4+ and phosphate); Locusta migratoria [Beinhauer 1987]
- AMP (one of three most potent activators); Fasciola hepatica [Kamemoto 1987]
- AMP (positive effector); Saccharomyces cerevisiae [Stellwagen 1975]
- AMP (synergistic with fructose 2,6-bisphosphate); Bombus atratus [Leite 1988]
- Calmodulin (binding of one calmodulin per monomer promotes the dimerization of the enzyme although maintaining its full catalytic activity, 30 nM calmodulin activates 6-phosphofructo-1-kinase in the presence of its inhibitors citrate and lactate); Oryctolagus cuniculus [Marinho-Carvalho 2009]
- Calmodulin (clotrimazole-inhibited enzyme can be activated by calmodulin); Oryctolagus cuniculus [Zancan 2007]
- cAMP; Rattus norvegicus, Oryctolagus cuniculus, Fasciola hepatica [Bloxham 1973]
- cAMP (0.1 mM, activates); Austromegabalanus psittacus [Simpfendoerfer 2006]
- cAMP (0.1 mM, approx. 5fold activation); Oryctolagus cuniculus [Li 1999]
- cAMP (0.4 mM, half-maximal activation at fructose 6-phosphate concentrations below 0.5 mM); Trypanosoma brucei [Cronin 1985]
- cAMP (activating effector); Canis lupus familiaris [Kanai 2019a]

Enzyme: EC 2.7.1.11: 6-phosphofructokinase.

References:
[Bloxham 1973] Bloxham, D.P.; Lardy, H.A. Phosphofructokinase (1973), The Enzymes, 3rd Ed. (Boyer, P. D. , ed. ), 8, 239-278.
[Mahajan 1992] Mahajan, R.; Singh, R. Properties of ATP-dependent phosphofructokinase from endosperm of developing wheat (Triticum aestivum L.) grains (1992), J. Plant Biochem. Biotechnol., 1, 45-48.
[Valaitis 1992] Valaitis, A.P.; Kemp, R.G. Molecular characterization of 6-phosphofructo-1-kinase purified from Lymantria dispar (1992), Insect Biochem. Mol. Biol., 22, 481-489.
[El Hachimi 1992] El Hachimi, Z.; Tihane, H.; Boissonnet, G.; Benjouad, A.; Desmadril, M.; Yon, J.M. Comparison of muscle phosphofructokinase from euthermic and hibernating Jaculus orientalis: Purification and determination of the quaternary structure (1992), Comp. Biochem. Physiol. B, 102, 507-513.
[Fukushima 1992] Fukushima, E.; Sugiya, H. Purification and characterization of phosphofructokinase in bovine parotid gland (1992), Int. J. Biochem., 24, 1307-1314.
[Nagashima 1989] Nagashima, K.; Nakagawa, T.; Nagayama, F. Properties of phosphofructokinase from carp, eel and rainbow trout liver (1989), Nippon Suisan Gakkaishi, 55, 897-903.
[Botha 1988] Botha, F.C.; Cawood, M.C.; Small, J.G.C. Kinetic properties of the ATP-dependent phosphofructokinase isoenzymes from cucumber seeds (1988), Plant Cell Physiol., 29, 415-421.
[Cawood 1988a] Cawood, M.C.; Botha, F.C.; Small, J.G.C. Molecular properties of the ATP:D-fructose-6-phosphate 1-phosphotransferase isoenzymes from Cucumis sativus (1988), Plant Cell Physiol., 29, 195-199.
[Khoja 1987] Khoja, S.M.; Rizk, A.M.; Abulgasim, A.O. The purification, characterization and regulatory properties of liver phosphofructokinase in the Arabian one-humped camel (Camelus dromedarius) (1987), Comp. Biochem. Physiol. B, 87, 335-340.
[Aguilar 1986] Aguilar, Z.; Urbina, J.A. The phosphofructokinase of Trypanosoma (Schizotrypanum) cruzi: purification and kinetic mechanism (1986), Mol. Biochem. Parasitol., 21, 103-111.
[Ozawa 1985] Ozawa, K. Purification and kinetic properties of phosphofructokinase from dental pulps of rat incisors (1985), Arch. Oral Biol., 30, 577-582.
[Kelly 1985] Kelly, G.J.; Mukherjee, U.; Holtum, J.A.M.; Latzko, E. Purification, kinetics and regulatory properties of phosphofructokinase from Chlorella pyrenoidosa (1985), Plant Cell Physiol., 26, 301-307.
[Sand 1981] Sand, O. Kinetic properties of phosphofructokinase from the flounder (Platichtys flesus L.) (1981), Comp. Biochem. Physiol. B, 69, 435-443.
[Tellam 1981] Tellam, R.; Freiden, C. The purification and properties of frog skeletal muscle phosphofructokinase (1981), Comp. Biochem. Physiol. B, 69, 517-522.
[Leaver 1981] Leaver, J.; Burt, J.R. Purification and properties of phosphofructokinase from cod (Gadhus morhu) muscle (1981), Comp. Biochem. Physiol. B, 69, 127-132.
[Isaac 1986] Isaac, J.E.; Rhodes, M.J.C. Phosphofructokinase from Lycopersicon esculentum fruits-I. Kinetic properties in relation to its substrates (1986), Phytochemistry, 25, 339-343.
[Isaac 1982] Isaac, J.E.; Rhodes, M.J.C. Purification and properties of phosphofructokinase from fruits of Lycopersicon esculentum (1982), Phytochemistry, 21, 1553-1556.
[Ashihara 1984] Ashihara, H.; Stupavska, S. Comparison of activities and properties of pyrophosphate- and adenosine triphosphate-dependent phosphofructokinases of black gram (Phaseolus mungo) seeds (1984), J. Plant Physiol., 116, 241-252.
[Kruger 1988] Kruger, N.J.; Hammond, J.B.W.; Burrell, M.M. Molecular characterization of four forms of phosphofructokinase purified from potato tuber (1988), Arch. Biochem. Biophys., 267, 690-700.
[Knowles 1990] Knowles, V.L.; Greyson, M.F.; Dennis, D.T. Characterization of ATP-dependnet fructose 6-phosphate 1-phosphotransferase isozymes from leaf and endosperm tissues of Ricinus communis (1990), Plant Physiol., 92, 155-159.
[Wong 1987] Wong, J.H.; Yee, B.C.; Buchanan, B.B. A novel type of phosphofructokinase from plants (1987), J. Biol. Chem., 262, 3185-3191.
[Surendranathan 1990] Surendranathan, K.K.; Iyer, M.G.; Nair, P.M. Characterization of a monomeric phosphofructokinase from banana-role of magnesium on its regulation (1990), Plant Sci., 72, 27-35.
[Cawood 1988b] Cawood, M.E.; Botha, F.C.; Small, J.G.C. Properties of the phosphofructokinase isoenzymes from germinating cucumber seeds (1988), J. Plant Physiol., 132, 204-209.
[Garland 1980] Garland, W.J.; Dennis, D.T. Plastid and cytosolic phosphofructokinase from the developing endosperm of Ricinus communis. I. Separation, purification, and initial characterization of the isozymes (1980), Arch. Biochem. Biophys., 204, 302-309.
[Hausler 1989a] Hausler, R.E.; Holtum, J.A.M.; Latzko, E. Cytosolic phosphofructokinase from spinach leaves: 1. Purification and regulation by magnesium and phosphate (1989), Plant Physiol., 90, 1498-1505.
[Hausler 1989b] Hausler, R.E.; Holtum, J.A.M.; Latzko, E. Cytosolic phosphofructokinase from spinach leaves: 2. The roles of magnesium and ATP (1989), Plant Physiol., 90, 1506-1512.
[Kombrink 1982] Kombrink, E.; Wober, G. Chloroplast phosphofructokinase in the green alga, Dunaliella marina: partial purification and kinetic and regulatory properties (1982), Arch. Biochem. Biophys., 213, 602-619.
[Botha 1990] Botha, F.C.; Turpin, D.H. Molecular, kinetic, and immunological properties of the 6-phosphofructokinase from the green alga Selenastrum minutum (1990), Plant Physiol., 93, 871-879.
[Cronin 1985] Cronin, C.N.; Tipton, K.F. Purification and regulatory properties of phosphofructokinase from Trypanosoma (Trypanozoon) brucei brucei (1985), Biochem. J., 227, 113-124.
[Hofer 1982] Hofer, H.W.; Allen, B.L.; Kaeini, M.R.; Pette, D.; Harris, B.G. Phosphofructokinase from Ascaris suum. Regulatory kinetic studies and activity near physiological conditions (1982), J. Biol. Chem., 257, 3801-3806.
[Kamemoto 1986] Kamemoto, E.S.; Mansour, T.E. Phosphofructokinase in the liver fluke Fasciola hepatica. Purification and kinetic changes by phosphorylation (1986), J. Biol. Chem., 261, 4346-4351.
[Kamemoto 1987] Kamemoto, E.S.; Iltzsch, M.H.; Lan, L.; Mansour, T.E. Phosphofructokinase from Fasciola hepatica: activation by phosphorylation and other regulatory properties distinct from the mammalian enzyme (1987), Arch. Biochem. Biophys., 258, 101-111.
[Leite 1988] Leite, A.; Neto, J.A.; Leyton, J.F.; Crivellaro, O.; El-Dorry, H.A. Phosphofructokinase from bumblebee flight muscle. Molecular and catalytic properties and role of the enzyme in regulation of the fructose 6-phosphate/fructose 1,6-bisphosphate cycle (1988), J. Biol. Chem., 263, 17527-17533.
[Wegener 1986] Wegener, G.; Schmidt, H.; Leech, A.R.; Newsholme, E.A. Antagonistic effects of hexose 1,6-bisphosphates and fructose 2,6-bisphosphate on the activity of 6-phosphofructokinase purified from honey-bee flight muscle (1986), Biochem. J., 236, 925-928.
[Ui 1982] Ui, M.; Sumi, T. Phosphofructokinase from Ehrlich ascites tumor (1982), Methods Enzymol., 90, 35-38.
[Storey 1982] Storey, K.B. Phosphofructokinase from oyster adductor muscle (1982), Methods Enzymol., 90, 39-44.
[Harris 1982] Harris, b.G.; Starling, J.A.; Hofer, H.W. Phosphofructokinase from Ascaris suum muscle (1982), Methods Enzymol., 90, 44-49.
[Hofmann 1982] Hofmann, E.; Kopperschläger, G. Phosphofructokinase from yeast (1982), Methods Enzymol., 90, 49-60.
[Kotlarz 1982] Kotlarz, D.; Buc, H. Phosphofructokinases from Escherichia coli (1982), Methods Enzymol., 90, 60-70.
[Marschke 1982] Marschke, C.K.; Bernlohr, R.W. Phosphofructokinase from Bacillus licheniformis (1982), Methods Enzymol., 90, 70-77.
[Fordyce 1982] Fordyce, A.M.; Moore, C.H.; Pritchard, G.G. Phosphofructokinase from Streptococcus lactis (1982), Methods Enzymol., 90, 77-82.
[Gottschalk 1982] Gottschalk, G.; von Hugo, H. Phosphofructokinase from Clostridium pasteurianum (1982), Methods Enzymol., 90, 82-87.
[Stellwagen 1975] Stellwagen, E.; Wilgus, H. Phosphofructokinase from rabbit skeletal muscle (1975), Methods Enzymol., 42C, 78-85.
[Su 1992] Su, Y.; Storey, K.B. Phosphofructokinase from white muscle of the rainbow trout, Oncorhynchus mykiss: purification and properties (1992), Biochim. Biophys. Acta, 1160, 301-308.
[Krause 1990] Krause, U.; Wegener, G. 6-Phosphofructokinase from frog skeletal muscle: purification and properties (1990), Biochem. Soc. Trans., 18, 592-593.
[Brooks 1988] Brooks, S.P.J.; Storey, K.B. Purification of phosphofructokinase using transition-state analogue affinity chromatography (1988), J. Chromatogr., 455, 291-296.
[Beinhauer 1987] Beinhauer, I.; Klee, A.; Schmist, H.; Wegener, G.; Newsholme, E.A. Properties of 6-phosphofructokinase from insect flight muscle (1987), Biochem. Soc. Trans., 15, 378-379.
[Habison 1983] Habison, A.; Kubicek, C.P.; Röhr, M. Partial purification and regulatory properties of phosphofructokinase from Aspergillus niger (1983), Biochem. J., 209, 669-676.
[Byrnes 1994] Byrnes, M.; Zhu, X.; Younathan, E.S.; Chang, S.H. Kinetic characteristics of phosphofructokinase from Bacillus stearothermophilus: MgATP nonallosterically inhibits the enzyme (1994), Biochemistry, 33, 3424-3431.
[Uyeda 1975] Uyeda, K.; Kurooka, S. Phosphofructokinase from Clostridium pasteurianum (1975), Methods Enzymol., 42C, 86-91.
[Kemerer 1975] Kemerer, V.F.; Griffin, C.C.; Brand, L. Phosphofructokinase from Escherichia coli (1975), Methods Enzymol., 42C, 91-98.
[Deville-Bonne 1990] Deville-Bonne, D.; Bourgain, F.; Garel, J.R. pH Dependence of the kinetic properties of allosteric phosphofructokinase from Escherichia coli (1990), Biochemistry, 30, 5750-5754.
[Zheng 1992] Zheng, R.L.; Kemp, R.G. The mechanism of ATP inhibition of wild type and mutant phosphofructo-1-kinase from Escherichia coli (1992), J. Biol. Chem., 267, 23640-23645.
[Shirakihara 1988] Shirakihara, Y.; Evans, P.R. Crystal structure of the complex of phosphofructokinase from Escherichia coli with its reaction products (1988), J. Mol. Biol., 204, 973-994.
[Simon 1981] Simon, W.A.; Hofer, H.W. Phosphofructokinases from Lactobacteriaceae. II. Purification and properties of phosphofructokinase from Streptococcus thermophilus (1981), Biochim. Biophys. Acta, 661, 158-163.
[Baumann 1975] Baumann, L.; Baumann, P. Catabolism of D-fructose and D-ribose by Pseudomonas doudoroffii. II. Properties of 1-phosphofructokinase and 6-phosphofructokinase (1975), Arch. Microbiol., 105, 241-248.
[Bar 1997] Bar, J.; Schellenberger, W.; Kopperschlager, G. Purification and characterization of phosphofructokinase from the yeast Kluyveromyces lactis (1997), Yeast, 13, 1309-1317.
[Sanchez-Martinez 1997] Sanchez-Martinez, C.; Aragon, J.J. Analysis of phosphofructokinase subunits and isozymes in ascites tumor cells and its original tissue, murine mammary gland (1997), FEBS Lett., 409, 86-90.
[Hansen 2000] Hansen, T.; Schonheit, P. Purification and properties of the first-identified, archaeal, ATP-dependent 6-phosphofructokinase, an extremely thermophilic non-allosteric enzyme, from the hyperthermophile Desulfurococcus amylolyticus (2000), Arch. Microbiol., 173, 103-109.
[Ding 2001] Ding, Y.H.R.; Ronimus, R.S.; Morgan, H.W. Thermotoga maritima phosphofructokinases: expression and characterization of two unique enzymes (2001), J. Bacteriol., 183, 791-794.
[Alves 2001] Alves, A.M.; Euverink, G.J.; Santos, H.; Dijkhuizen, L. Different physiological roles of ATP- and PP(i)-dependent phosphofructokinase isoenzymes in the methylotrophic actinomycete Amycolatopsis methanolica (2001), J. Bacteriol., 183, 7231-7240.
[Hansen 2001] Hansen, T.; Schonheit, P. Sequence, expression, and characterization of the first archaeal ATP-dependent 6-phosphofructokinase, a non-allosteric enzyme related to the phosphofructokinase-B sugar kinase family, from the hyperthermophilic crenarchaeote Aeropyrum pernix (2001), Arch. Microbiol., 177, 62-69.
[Kirchberger 2002] Kirchberger, J.; Bar, J.; Schellenberger, W.; Dihazi, H.; Kopperschlager, G. 6-phosphofructokinase from Pichia pastoris: purification, kinetic and molecular characterization of the enzyme (2002), Yeast, 19, 933-947.
[Hansen 2002] Hansen, T.; Musfeldt, M.; Schonheit, P. ATP-dependent 6-phosphofructokinase from the hyperthermophilic bacterium Thermotoga maritima: characterization of an extremely thermophilic, allosterically regulated enzyme (2002), Arch. Microbiol., 177, 401-409.
[Li 1999] Li, Y.; Rivera, D.; Ru, W.; Gunasekera, D.; Kemp, R.G. Identification of allosteric sites in rabbit phosphofructo-1-kinase (1999), Biochemistry, 38, 16407-16412.
[Reuter 2000] Reuter, R.; Naumann, M.; Bar, J.; Haferburg, D.; Kopperschlager, G. Purification, molecular and kinetic characterization of phosphofructokinase-1 from the yeast Schizosaccharomyces pombe: evidence for an unusual subunit composition (2000), Yeast, 16, 1273-1285.
[Xie 2003] Xie, P.; Liu, M.L.; Gu, Y.P.; Lu, J.; Xu, X.; Zeng, W.M.; Song, H.P. Oestrogen improves glucose metabolism and insulin signal transduction in HepG2 cells (2003), Clin. Exp. Pharmacol. Physiol., 30, 643-648.
[Mlakar 2006] Mlakar, T.; Legisa, M. citrate inhibition-resistant form of 6-phosphofructo-1-kinase from Aspergillus niger (2006), Appl. Environ. Microbiol., 72, 4515-4521.
[Zancan 2007] Zancan, P.; Rosas, A.O.; Marcondes, M.C.; Marinho-Carvalho, M.M.; Sola-Penna, M. Clotrimazole inhibits and modulates heterologous association of the key glycolytic enzyme 6-phosphofructo-1-kinase (2007), Biochem. Pharmacol., 73, 1520-1527.
[Mediavilla 2007] Mediavilla, D.; Meton, I.; Baanante, I.V. Purification and kinetic properties of 6-phosphofructo-1-kinase from gilthead sea bream muscle (2007), Biochim. Biophys. Acta, 1770, 706-715.
[Simpfendoerfer 2006] Simpfendoerfer, R.W.; Oelckers, K.B.; Lopez, D.A. Phosphofructokinase from muscle of the marine giant barnacle Austromegabalanus psittacus: Kinetic characterization and effect of in vitro phosphorylation (2006), Comp. Biochem. Physiol. C, 142C, 382-389.
[Kamp 2007] Kamp, G.; Schmidt, H.; Stypa, H.; Feiden, S.; Mahling, C.; Wegener, G. Regulatory properties of 6-phosphofructokinase and control of glycolysis in boar spermatozoa (2007), Reproduction, 133, 29-40.
[Marinho-Carvalho 2009] Marinho-Carvalho, M.M.; Costa-Mattos, P.V.; Spitz, G.A.; Zancan, P.; Sola-Penna, M. Calmodulin upregulates skeletal muscle 6-phosphofructo-1-kinase reversing the inhibitory effects of allosteric modulators (2009), Biochim. Biophys. Acta, 1794, 1175-1180.
[Nakamura 2010] Nakamura, N.; Mori, C.; Eddy, E.M. Molecular complex of three testis-specific isozymes associated with the mouse sperm fibrous sheath: Hexokinase 1 (HK1S), phosphofructokinase M (PFKMS), and glutathione-S-transferase, mu class, 5 (GSTM5) (2010), Biol. Reprod., 82, 504-515.
[Mediavilla 2008] Mediavilla, D.; Meton, I.; Baanante, I.V. Purification and kinetic characterization of 6-phosphofructo-1-kinase from the liver of gilthead sea bream (Sparus aurata) (2008), J. Biochem., 144, 235-244.
[Capuder 2009] Capuder, M.; Solar, T.; Bencina, M.; Legisa, M. Highly active, citrate inhibition resistant form of Aspergillus niger 6-phosphofructo-1-kinase encoded by a modified pfkA gene (2009), J. Biotechnol., 144, 51-57.
[Russell 2009] Russell, P.; Williams, A.; Marquez, K.; Hua, T.; Ehya, F.; Hardamon, C.; Tallman, T.; Valdez, P. Effect of ammonium, sodium, and potassium ions on rabbit muscle phosphofructokinase-1 and adenylate kinase activities (2009), J. Enzyme Inhib. Med. Chem., 24, 930-936.
[Paterson 2009] Paterson, G.K.; Cone, D.B.; Peters, S.E.; Maskell, D.J. Redundancy in the requirement for the glycolytic enzymes phosphofructokinase (Pfk) 1 and 2 in the in vivo fitness of Salmonella enterica serovar Typhimurium (2009), Microb. Pathog., 46, 261-265.
[Garcia 2009] Garcia, M.; Pujol, A.; Ruzo, A.; Riu, E.; Ruberte, J.; Arbos, A.; Serafin, A.; Albella, B.; Feliu, J.E.; Bosch, F. Phosphofructo-1-kinase deficiency leads to a severe cardiac and hematological disorder in addition to skeletal muscle glycogenosis (2009), PLoS Genet., 5, e1000615.
[Rivas-Pardo 2011] Rivas-Pardo, J.; Caniuguir, A.; Wilson, C.; Babul, J.; Guixe, V. Divalent metal cation requirements of phosphofructokinase-2 from E. coli. Evidence for a high affinity binding site for Mn2+ (2011), Arch. Biochem. Biophys., 505, 60-66.
[Brueser 2012a] Brueser, A.; Kirchberger, J.; Schoeneberg, T. Altered allosteric regulation of muscle 6-phosphofructokinase causes Tarui disease (2012), Biochem. Biophys. Res. Commun., 427, 133-137.
[Martinez-Costa 2012] Martinez-Costa, O.; Sanchez, V.; Lázaro, A.; Hernandez, E.; Tornheim, K.; Aragon, J. Distinct functional roles of the two terminal halves of eukaryotic phosphofructokinase (2012), Biochem. J., 445, 213-218.
[Mosser 2012] Mosser, R.; Reddy, M.; Bruning, J.; Sacchettini, J.; Reinhart, G. Structure of the apo form of Bacillus stearothermophilus phosphofructokinase (2012), Biochemistry, 51, 769-775.
[Walker 2012] Walker, L.R.; Simcock, D.C.; Pedley, K.C.; Simpson, H.V.; Brown, S. The kinetics and regulation of phosphofructokinase from Teladorsagia circumcincta (2012), Exp. Parasitol., 130, 348-353.
[Cabrera 2011] Cabrera, R.; Baez, M.; Pereira, H.M.; Caniuguir, A.; Garratt, R.C.; Babul, J. The crystal complex of phosphofructokinase-2 of Escherichia coli with fructose-6-phosphate: Kinetic and structural analysis of the allosteric ATP inhibition (2011), J. Biol. Chem., 286, 5774-5783.
[Brueser 2012b] Brueser, A.; Kirchberger, J.; Kloos, M.; Straeter, N.; Schoeneberg, T. Functional linkage of adenine nucleotide binding sites in mammalian muscle 6-phosphofructokinase (2012), J. Biol. Chem., 287, 17546-17553.
[Russell 2010] Russell, P.; Williams, A.; Abbott, A.; Chadwick, J.; Ehya, F.; Flores, R.; Hardamon, C. Effect of lithium salts on lactate dehydrogenase, adenylate kinase, and 1-phosphofructokinase activities (2010), J. Enzyme Inhib. Med. Chem., 25, 551-556.
[Ronimus 2001] Ronimus, R.S.; Kawarabayasi, Y.; Kikuchi, H.; Morgan, H.W. Cloning, expression and characterisation of a Family B ATP-dependent phosphofructokinase activity from the hyperthermophilic crenarachaeon Aeropyrum pernix (2001), FEMS Microbiol. Lett., 202, 85-90.
[Yu 1994] Yu, J.P.; Ladapo, J.; Whitman, W.B. Pathway of glycogen metabolism in Methanococcus maripaludis (1994), J. Bacteriol., 176, 325-332.
[Le 2017] Le, S.B.; Heggeset, T.M.B.; Haugen, T.; Naerdal, I.; Brautaset, T. 6-Phosphofructokinase and ribulose-5-phosphate 3-epimerase in methylotrophic Bacillus methanolicus ribulose monophosphate cycle (2017), Appl. Microbiol. Biotechnol., 101, 4185-4200 .
[Zheng 2017] Zheng, L.; Liu, M.; Sun, J.; Wu, B.; He, B. Sodium ions activated phosphofructokinase leading to enhanced D-lactic acid production by Sporolactobacillus inulinus using sodium hydroxide as a neutralizing agent (2017), Appl. Microbiol. Biotechnol., 101, 3677-3687 .
[Fernandes 2019] Fernandes, P.; Kinkead, J.; McNae, I.; Bringaud, F.; Michels, P.; Walkinshaw, M. The kinetic characteristics of human and trypanosomatid phosphofructokinases for the reverse reaction (2019), Biochem. J., 476, 179-191 .
[Kanai 2019a] Kanai, S.; Shimada, T.; Narita, T.; Okabayashi, K. Regulation of canine skeletal muscle phosphofructokinase-1 by adenine nucleotides (2019), Int. J. Appl. Res. Vet. Med., 17, 10-16 .
[Shakir 2020] Shakir, N.; Bibi, T.; Aslam, M.; Rashid, N. Biochemical characterization of a highly active ADP-dependent phosphofructokinase from Thermococcus kodakarensis (2020), J. Biosci. Bioeng., 129, 6-15 .